# BRAF35-BRCA2 complex

Organism: Homo sapiens
Source: CORUM
Purification: anti bait coimmunoprecipitation; molecular sieving
Reference: PMID 11207365

Antibody microinjection experiments suggest a role for BRCA2/BRAF35 complex in modulation of cell cycle progression.

Subunits (7):
- BRCA2 (BRCA2 DNA repair associated): Breast cancer type 2 susceptibility protein
- HDAC1 (histone deacetylase 1): Histone deacetylase 1
- HDAC2 (histone deacetylase 2): Histone deacetylase 2
- HMG20B (high mobility group 20B): SWI/SNF-related matrix-associated actin-dependent regulator of chromatin subfamily E member 1-related
- KDM1A (lysine demethylase 1A): Lysine-specific histone demethylase 1A
- PHF21A (PHD finger protein 21A): PHD finger protein 21A
- RCOR1 (REST corepressor 1): REST corepressor 1

Functions: mitotic cell cycle; DNA binding; nucleus; DNA topological change; DNA repair; protein deacetylation; neuron differentiation; negative regulation of DNA-templated transcription; chromosome organization
Disease: BRCA2 confers susceptibility to in breast cancer.
